D-glycero-D-manno-heptose 7-phosphate biosynthesis in Shewanella sediminis (strain HAW-EB3)

Class: Carbohydrate biosynthesis

Sub-pathway: D-glycero-alpha-D-manno-heptose 7-phosphate and D-glycero-beta-D-manno-heptose 7-phosphate from sedoheptulose 7-phosphate
Step 1 of 1: Phosphoheptose isomerase, gene gmhA (Ssed_4253), UniProt A8G184, EC 5.3.1.28
  2 D-sedoheptulose 7-phosphate = D-glycero-alpha-D-manno-heptose 7-phosphate + D-glycero-beta-D-manno-heptose 7-phosphate [RHEA:27489]
  Cofactors: Zn(2+)
  Location: Cytoplasm
  Evidence for the pathway: by sequence model
